Validoxylamine A 7'-phosphate + H2O <=> Validoxylamine A + Orthophosphate
KEGG reaction R11240

Equation
Validoxylamine A 7'-phosphate + H2O <=> Validoxylamine A + Orthophosphate

Compounds
* H2O (C00001, H2O)
* Orthophosphate (C00009, H3PO4)
* Validoxylamine A (C17700, C14H25NO8)
* Validoxylamine A 7'-phosphate (C21219, C14H26NO11P)

Substrate-product pairs
* Validoxylamine A / Validoxylamine A 7'-phosphate (RC00017)

Pathways
* Acarbose and validamycin biosynthesis (map00525)
* Metabolic pathways (map01100)
* Biosynthesis of secondary metabolites (map01110)

Modules
* Validamycin A biosynthesis, sedoheptulopyranose-7P => validamycin A (M00815)

Enzymes
* validoxylamine A 7'-phosphate phosphatase (EC 3.1.3.101)

Orthologs
* validoxylamine A 7'-phosphate phosphatase (vldH, K20437)

References
* Asamizu S et al. Pseudoglycosyltransferase catalyzes nonglycosidic C-N coupling in validamycin a biosynthesis. J Am Chem Soc 133:12124-35 (2011) PMID:21766819
